Cdk1-Hspa2-tNasp complex
Mus musculus, CORUM

Synonyms: tNASP-HSPA2-CDC2 complex
Functions: meiotic cell cycle
Purification: coimmunoprecipitation
Reference: PMID 19553603

Subunits (3):
- Cdk1 (cyclin dependent kinase 1): Cyclin-dependent kinase 1
- Hspa2 (heat shock protein family A (Hsp70) member 2): Heat shock-related 70 kDa protein 2
- Nasp (nuclear autoantigenic sperm protein (histone-binding)): Nuclear autoantigenic sperm protein
